Glycerophospholipid metabolism in Sodalis glossinidius (strain morsitans)

Class: Membrane lipid metabolism

Member: Glycerol-3-phosphate dehydrogenase [NAD(P)+], gene gpsA (SG2184), UniProt Q2NQW6, EC 1.1.1.94
  dihydroxyacetone phosphate + NADH + H(+) => sn-glycerol 3-phosphate + NAD(+) [RHEA:11092]
  dihydroxyacetone phosphate + NADPH + H(+) => sn-glycerol 3-phosphate + NADP(+) [RHEA:11096]
  Location: Cytoplasm
  Function: Catalyzes the reduction of the glycolytic intermediate dihydroxyacetone phosphate (DHAP) to sn-glycerol 3-phosphate (G3P), the key precursor for phospholipid synthesis.
  Evidence for the pathway: by sequence model
